NrdR regulon
Laribacter hongkongensis HLHK9, RegPrecise 3

Biological process: Deoxyribonucleotide biosynthesis
Effector: Deoxyribonucleotides
Regulator family: NrdR
Regulator locus tag: LHK_00731
Regulog: NrdR - Various betaproteobacteria
Regulator type: Transcription factor
Regulation mode: repressor
Size: 6 genes in 3 operons
Method: comparative genomics reconstruction; positions are relative to the first gene's start codon

Regulated operons:
- nrdJa. Site: AAACAACATCTAGTGT at -158 (score 5.3). Genes: nrdJa (LHK_01596): Ribonucleotide reductase of class II (coenzyme B12-dependent) (EC 1.17.4.1).
- nrdD-nrdG. Site: ACACAACATCTTGTGT at -80 (score 5.6). Genes: nrdD (LHK_02258): Ribonucleotide reductase of class III (anaerobic), large subunit (EC 1.17.4.2); nrdG (LHK_02259): Ribonucleotide reductase of class III (anaerobic), activating protein (EC 1.97.1.4).
- nrdA-LHK_01802-nrdB. Site: ACACAACATCTTGTGC at -69 (score 5.5). Genes: nrdA (LHK_01803): Ribonucleotide reductase of class Ia (aerobic), alpha subunit (EC 1.17.4.1); LHK_01802: hypothetical protein; nrdB (LHK_01801): Ribonucleotide reductase of class Ia (aerobic), beta subunit (EC 1.17.4.1).
